PadR regulon
Lactobacillus brevis ATCC 367, RegPrecise 3

Biological process: Phenolic acid stress response
Effector: p-Coumaric acid; Ferulic acid
Regulator family: PadR
Regulator locus tag: LVIS_0214
Regulog: PadR - Lactobacillaceae
Regulator type: Transcription factor
Regulation mode: repressor
Size: 2 genes in 2 operons
Method: comparative genomics reconstruction; positions are relative to the first gene's start codon

Regulated operons:
Operon padR
  Site: GAACATGTAATTAATTACATGTTT at -208 (score 7.1)
  padR (LVIS_0214): Phenolic acid stress response transcriptional regulator PadR, PadR family
Operon padC
  Site: AAACATGTAATTAATTACATGTTC at -48 (score 7.1)
  padC (LVIS_0213): Phenolic acid decarboxylase (EC 4.1.1.-)
